Organism: Homo sapiens
EC: 3.1.4.17, 3.6.1.14, 3.6.1.25
Location: Nucleus; Cytoplasm; Cell junction; focal adhesion
General function: Involved in pyrophosphatase activity
Specific function: Phosphodiesterase (PDE) that has higher activity toward cAMP than cGMP, as substrate. Plays a role in cell proliferation, is able to induce cell motility and acts as a negative regulator of NME1.
Domains: DHH (PF01368), DHHA2 (PF02833)

Reactions
Pyrophosphate + Water = Phosphate (experimental data)
reaction R03409 (experimental data)

Pathways
Purine metabolism (map00230)

Associated metabolites
Cyclic AMP; Magnesium; Manganese; Phosphate; Water; Pyrophosphate; Guanosine 3'-diphosphate 5'-triphosphate; Guanosine 3',5'-bis(diphosphate)

Gene Ontology
Cellular component: focal adhesion; nucleus; cytoplasm
Component: cytoplasm; intracellular part; cell part
Function: cation binding; manganese ion binding; transition metal ion binding; hydrolase activity; catalytic activity; binding; metal ion binding; ion binding; pyrophosphatase activity; hydrolase activity, acting on acid anhydrides; hydrolase activity, acting on acid anhydrides, in phosphorus-containing anhydrides
Molecular function: inorganic diphosphatase activity; manganese ion binding

References
PMID 14702039, PMID 15489334, PMID 16710414, PMID 17974005, PMID 17906697, PMID 16428445, PMID 10602478, PMID 10524757, PMID 11687967, PMID 14998490, PMID 15671547, PMID 17655525

Protein: Protein prune homolog (gene PRUNE, UniProt Q86TP1, HMDBP08160, locus 1q21); also called DRES-17, DRES17, Drosophila-related expressed sequence 17, HTcD37, hPrune